Snx6: innate immunity interactions
Curated in InnateDB. Organism: Mus musculus.

- Eed interacts with Snx6 (physical association). coimmunoprecipitation, stem cell, embryo, PMID 24457600; affinity chromatography technology, PMID 24457600